# Molibresib besylate (USAN)
KEGG drug D11347

Properties:
Formula: C22H22ClN5O2. C6H6O3S
Exact mass: 581.1500
Mol weight: 582.07

Efficacy:
Antineoplastic

Targets:
BRD4

Classification:
Target-based classification of drugs > Protein kinases > Serine/threonine kinases > Other > BRD4

Comment:
Chemical structure group: DG02993

Cross-references:
CAS: 1895049-20-3
PubChem: 384585325
